Reaction: UMP + N,N'-diacetyl-alpha-D-bacillosaminyl-tri-trans,hepta-cis-undecaprenyl diphosphate = tri-trans,hepta-cis-undecaprenyl phosphate + UDP-N,N'-diacetylbacillosamine
Mass and charge balanced.
Compounds:
- UMP (MNXM1104823; chebi:57865), C9H11N2O9P, charge -2, SMILES O=C1C=CN([C@@H]2O[C@H](COP(=O)([O-])[O-])[C@@H](O)[C@H]2O)C(=O)N1
- N,N'-diacetyl-alpha-D-bacillosaminyl-tri-trans,hepta-cis-undecaprenyl diphosphate (MNXM1372583; chebi:68672), C65H106N2O11P2, charge -2, SMILES CC(=O)N[C@H]1[C@@H](OP(=O)([O-])OP(=O)([O-])OC/C=C(/C)CC/C=C(/C)CC/C=C(/C)CC/C=C(/C)CC/C=C(/C)CC/C=C(/C)CC/C=C(/C)CC/C=C(\C)CC/C=C(\C)CC/C=C(\C)CCC=C(C)C)O[C@H](C)[C@@H](NC(C)=O)[C@@H]1O
- tri-trans,hepta-cis-undecaprenyl phosphate (MNXM1372596; chebi:70763), C55H89O4P, charge -2, SMILES CC(C)=CCC/C(C)=C/CC/C(C)=C/CC/C(C)=C/CC/C(C)=C\CC/C(C)=C\CC/C(C)=C\CC/C(C)=C\CC/C(C)=C\CC/C(C)=C\CC/C(C)=C\COP(=O)([O-])[O-]
- UDP-N,N'-diacetylbacillosamine (MNXM97026; chebi:67134), C19H28N4O16P2, charge -2, SMILES CC(=O)N[C@H]1[C@@H](OP(=O)([O-])OP(=O)([O-])OC[C@H]2O[C@@H](N3C=CC(=O)NC3=O)[C@H](O)[C@@H]2O)O[C@H](C)[C@@H](NC(C)=O)[C@@H]1O

The same reaction in each source database:
- MetaCyc: tri-trans,hepta-cis-undecaprenyl phosphate + UDP-N,N'-diacetylbacillosamine => N,N'-diacetyl-alpha-D-bacillosaminyl-diphospho-tri-trans,hepta-cis-undecaprenol + UMP
- Rhea: tri-trans,hepta-cis-undecaprenyl phosphate + UDP-N,N'-diacetylbacillosamine = N,N'-diacetyl-alpha-D-bacillosaminyl-tri-trans,hepta-cis-undecaprenyl diphosphate + UMP
- ModelSEED: UDP-2,4-diacetamido-2,4,6-trideoxy-alpha-D-glucopyranose + tritrans,heptacis-Undecaprenyl phosphate = UMP + N,N'-diacetylbacillosaminyl-alpha1-diphospho-di-trans,octa-cis-undecaprenol

Names: UDP-N,N'-diacetylbacillosamine:tritrans,heptacis-undecaprenyl-phosphate N,N'-diacetylbacillosamine transferase; undecaprenyl phosphate N,N'-diacetylbacillosamine 1-phosphate transferase
EC numbers: 2.7.8.36 (undecaprenyl phosphate N,N'-diacetylbacillosamine 1-phosphate transferase)
Source identifiers: MetaCyc RXN-13269, Rhea 34515, ModelSEED rxn40064
MetaNetX MNXR196312
